Pathway figure: AA participates in the deacylation/reacylation cycle of membrane phospholipidscPLA2A cleaves glycerophospholipid molecules at the sn-2 position to produce AA
Paper: Ferroptosis in ischemic stroke: Animal models and mechanisms. Qing-Zhang Tuo, et al. Zool Res. 2024 Nov 18;45(6). PMC11668946, F3
Possible Homo sapiens genes, matched automatically to the figure's text: LPCAT3, ACSL4, LOX

Caption: AA participates in the deacylation/reacylation cycle of membrane phospholipidscPLA2α cleaves glycerophospholipid molecules at the sn-2 position to produce AA. Free AA can be converted to AA-CoA through ACSL4 and immediately re-acylated into membrane phospholipids through LPCAT3. Conversely, bioactive eicosanoids such as leukotrienes (LTs) and prostaglandins (PGs) are synthesized through the lipoxygenase (LOX) and cyclooxygenase (COX) pathways, which participate in the inflammatory response. (Created with BioRender.com). ACSL4: acyl-CoA synthetase long-chain family member 4. LPCAT3: lysophosphatidylcholine acyltransferase 3. AA-CoA: arachidonoyl-CoA
